MNXR121587: N-acetyllactosaminide alpha-2,3-sialyltransferase

Reaction: CMP (MNXM1103302) + a neolactoside VI(3)-alpha-NeuNAc-nLc6Cer(d18:1(4E)) (MNXM731275) = CMP-N-acetyl-beta-neuraminate (MNXM1103953) + a neolactoside nLc6Cer(d18:1(4E)) (MNXM43846)
Not balanced or not checked.
EC numbers: 2.4.3.6 (N-acetyllactosaminide alpha-2,3-sialyltransferase); 2.4.99.6 (Transferred entry: 2.4.3.6)

The same reaction in each source database:
- MetaCyc RXN-18312: CMP-N-acetyl-beta-neuraminate + a neolactohexaosylceramide => a sialyl-(2,3)-neolactohexaosylceramide + CMP + H+
- Rhea 80751: a neolactoside nLc6Cer(d18:1(4E)) + CMP-N-acetyl-beta-neuraminate = a neolactoside VI(3)-alpha-NeuNAc-nLc6Cer(d18:1(4E)) + CMP + H(+)
- ModelSEED rxn41967: CMP-N-acetylneuraminate + Neolactohexaosylceramides = CMP + H+ + Sialyl-23-neolactohexaosylceramides
